Organism: Clostridium botulinum (strain ATCC 19397 / Type A)

Sub-pathway: sn-glycerol 3-phosphate from glycerol
Step 1 of 1: Glycerol kinase, gene glpK (CLB_2727), UniProt A7FX30, EC 2.7.1.30
  glycerol + ATP = sn-glycerol 3-phosphate + ADP + H(+) [RHEA:21644]
  Regulation: Activated by phosphorylation and inhibited by fructose 1,6-bisphosphate (FBP).
  Function: Key enzyme in the regulation of glycerol uptake and metabolism. Catalyzes the phosphorylation of glycerol to yield sn-glycerol 3-phosphate.
  Evidence for the pathway: by sequence model

Pathway: glycerol degradation via glycerol kinase pathway (polyol metabolism) in Clostridium botulinum (strain ATCC 19397 / Type A).
